Regulon: LiaR regulon
Organism: Bacillus amyloliquefaciens FZB42
Source: RegPrecise 3
Regulator type: Transcription factor
Regulation mode: activator
Size: 6 genes in 1 operons
Method: comparative genomics reconstruction; positions are relative to the first gene's start codon
Biological process: Cell wall-active antibiotics stress response
Effector: LiaS, sensor histidine kinase (bacitracin, nisin, ramoplanin, vancomycin)
Regulator family: OmpR
Regulator locus tag: RBAM_030210
Regulog: LiaR - Bacillales

Regulated operons:
- liaI-liaH-liaG-liaF-liaS-liaR. Site: ATACGACTCCGGTCTGAT at -99 (score 5.1). Genes: liaI (RBAM_030260): Predicted membrane protein LiaI; liaH (RBAM_030250): Protein LiaH, similar to phage shock protein A; liaG (RBAM_030240): Conserved membrane protein LiaG; liaF (RBAM_030230): Inhibitor of LiaR-dependent gene expression LiaF; liaS (RBAM_030220): Two-component sensor histidine kinase sensing cell wall stress; liaR (RBAM_030210): Two component transcriptional regulator, LuxR family.
